Pathway figure: VIP tunes immune and inflammatory response by regulating multiple signaling pathways
Paper: Vasoactive intestinal peptide: a neuropeptide with pleiotropic immune functions. Mario Delgado, et al. Amino Acids. ;45(1):10.1007/s00726-011-1184-8. PMC3883350, F1
Text mining of the figure suggests these Homo sapiens genes: VIP, TLR4, JAK1, JAK2, STAT1, JUNB, IRF1, TNF, TBP, JUN, MT-CO2, CD40, CD86, CTLA4, CD28, RAF1, FOXP3, IL2, IFNG, IL10

Caption: VIP tunes immune and inflammatory response by regulating multiple signaling pathways. a VIP signaling during inflammatory response (macrophage, microglia and DCs). Binding of VIP to its receptor induces cAMP, activates PKA and exerts several effects: (1) inhibition of IFNγ-induced Jak1/Jak2 phosphorylation, STAT1 activation and subsequent expression of IRF-1, which is critical for gene activation of various inflammatory genes (CD40, CXCL10, iNOS, COX2); (2) inhibition of various MAPK cascades, initiated by suppression of MEKK1/MEK4 and of MEKK1/MEK6 and subsequent inhibition of Jun-kinase (JNK) and p38 MAPK, respectively. This results in a change in the composition of the transcription factor AP-1 with c-Jun being replaced by JunB, and inhibition of phosphorylation/activation of TATA-box binding protein (TBP). Moreover, through a PKA-independent mechanism, VIP inhibits IκB-kinase (IKK) activity and suppresses nuclear translocation and activation of the transcription factor NFκB. AP1, TATA-box protein and NFκB act in concert to activate gene transcription of most of inflammatory cytokines and chemokines, as well as costimulatory molecules. Moreover, in a PKA-dependent manner, VIP stimulates cAMP-responsive element binding (CREB) factor to compete with NFκB for coactivators, such as p300-CBP, required for transcription of inflammatory genes. b VIP signaling in T lymphocytes. Binding of VIP to its receptors activates the cAMP/PKA pathway, which regulates cell cycle and activation of T lymphocytes at multiple levels. First, VIP downregulates the PI3K-Akt pathway and, consequently, the activity of cdk4-cyclin D complexes, which induce genes involved in DNA replication and progression through the S phase. VIP also inhibits the expression of cyclin D3. In parallel, VIP increases the levels of the cdk-inhibitor p27kip1 by inhibiting the Akt-mediated phosphorylation/degradation of p27kip1 and by inducing p27kip1 gene expression. Thus, VIP promotes the p27kip1-mediated inactivation of the cyclin E-cdk2 complexes that result in cell cycle arrest in the G1 phase. Second, VIP inhibits signaling through the Ras–Raf1–MEK1–ERK cascade by reducing Ras activity and by impairing Raf1–Ras interaction. This deactivates AP-1 and reduces its binding to the IL-2 promoter. Moreover, VIP decreases the nuclear translocation of NFκB and NFAT, also required for IL-2 transcription. As a critical growth factor for T cells, inhibition of IL-2 by VIP reduces T cell proliferation and induces anergy. Third, VIP increases the expression of both soluble and membrane forms of CTLA4, which are critically involved in the induction of Foxp3 expression and of suppressor activity in T cells. Arrows indicate activation. Dotted-end lines indicate inhibition
